# Nasopharyngeal Neoplasms
Organism: Homo sapiens
Source: DisGeNet, disease

Members (9):
- CYP2A6, EDNRA, EGFR, MECOM, MMP2, RASSF2, TNFRSF19, TP53, WIF1